beta-Naphthoflavone
Xenopus tropicalis, Comparative Toxicogenomics Database, MeSH D019324

Beta-Naphthoflavone results in increased expression of:
- CYP1A1, CYP1C1 (PMID 20965207)
